Benzo[a]pyrene + Oxygen <=> Benzo[a]pyrene-11,12-epoxide
KEGG reaction R09210

[Equation]
Benzo[a]pyrene + Oxygen <=> Benzo[a]pyrene-11,12-epoxide

[Compounds]
- Oxygen (C00007, O2)
- Benzo[a]pyrene (C07535, C20H12)
- Benzo[a]pyrene-11,12-epoxide (C18286, C20H12O)

[Substrate-product pairs]
- Benzo[a]pyrene / Benzo[a]pyrene-11,12-epoxide (RC01444)

[Pathways]
- Polycyclic aromatic hydrocarbon degradation (map00624)
- Microbial metabolism in diverse environments (map01120)

[Enzymes]
- (EC 1.14.-.-)

[Comment]
- benzo[a]pyrene 11,12-epoxidase
